MdcY regulon
Paracoccus denitrificans PD1222, RegPrecise 3

Biological process: Malonate metabolism
Regulator family: GntR/Others
Regulator locus tag: Pden_1722
Regulog: MdcY - Rhodobacterales
Regulator type: Transcription factor
Size: 4 genes in 2 operons
Method: comparative genomics reconstruction; positions are relative to the first gene's start codon

Regulated operons:
- mdcY. Site: TTGTATATAT at -79 (score 4.1). Genes: mdcY (Pden_1722): Transcriptional regulator of malonate metabolism, GntR family.
- matC-matA-matB. Site: ATATATACAA at -122 (score 4.1). Genes: matC (Pden_1721): malonate transporter; matA (Pden_1720): Malonyl-CoA decarboxylase (EC 4.1.1.9); matB (Pden_1719): Malonyl-CoA synthase.
